RHEA:16353: taurine--2-oxoglutarate transaminase

Enzyme classification: EC 2.6.1.55, taurine--2-oxoglutarate transaminase
Equation: taurine + 2-oxoglutarate = sulfoacetaldehyde + L-glutamate
Left side:
- taurine [taurine zwitterion]: CHEBI:507393; formula C2H7NO3S, charge 0; SMILES [NH3+]CCS(=O)(=O)[O-]
- 2-oxoglutarate [2-oxoglutarate(2−)]: CHEBI:16810; formula C5H4O5, charge -2; SMILES O=C([O-])CCC(=O)C(=O)[O-]
Right side:
- sulfoacetaldehyde [sulfonatoacetaldehyde]: CHEBI:58246; formula C2H3O4S, charge -1; SMILES O=CCS(=O)(=O)[O-]
- L-glutamate [L-glutamate(1−)]: CHEBI:29985; formula C5H8NO4, charge -1; SMILES [NH3+][C@@H](CCC(=O)[O-])C(=O)[O-]
Reaction SMILES (left to right): [NH3+]CCS(=O)(=O)[O-].O=C([O-])CCC(=O)C(=O)[O-]>>[H]C(=O)CS(=O)(=O)[O-].[NH3+][C@@H](CCC(=O)[O-])C(=O)[O-]
Status: approved, chemically balanced.
Gene Ontology function: GO:0050322 taurine:2-oxoglutarate transaminase activity
Cross-references: KEGG R01684; MetaCyc RXN-2301

Literature: PMID:12471498, PMID:5012173
